nvd-Ci-1 (Cholesterol 7-desaturase nvd 1, F7J186), Ciona intestinalis
============================================================

Lipid metabolism enzyme curated in SwissLipids (SLP:000000092). Curated reactions: 1.

- 1 O2 + 1 H+ + 1 cholesterol + 1 NADPH => 1 cholesta-5,7-dien-3beta-ol + 1 NADP+ + 2 H2O [RHEA:45025]